Rubiadin
KEGG compound C10402

Properties
Formula: C15H10O4
Exact mass: 254.0579
Mol weight: 254.24

Classification
Lipids > PK  Polyketides > PK13 Aromatic polyketides > PK1304 Anthracenes and phenanthrenes
Phytochemical compounds > Polyketides > Anthraquinones > Anthraquinone type

Cross-references
CAS: 117-02-2
PubChem: 12588
ChEBI: 69533
LIPIDMAPS: LMPK13040018
KNApSAcK: C00002862
J-GLOBAL: J10.078A
